An enzyme

Name of this enzyme: Deleted entry
EC 5.2.1.11
Class: Isomerases > cis-trans-Isomerases > cis-trans Isomerases (only sub-subclass identified to date)

## Comment
* Deleted entry: 4-hydroxyphenylacetaldehyde-oxime isomerase. The existence of this enzyme has been called into question by one of the authors of the reference cited

## History
* EC 5.2.1.11 created 1992, deleted 2005
